# Muscle cell-specific SWI/SNF ATP-dependent chromatin remodeling complex, ACTL6A-ARID1A-SMARCA2 variant
Organism: Homo sapiens
Complex Portal accession: CPX-1194
Also called: muscle cell-specific SWI/SNF ATP-dependent chromatin remodelling complex; muscle cell-specific mammalian SWI/SNF complex; muscle cell-specific SWI/SNF ATP-dependent chromatin remodeling complex; muscle cell-specific BAF ATP-dependent chromatin remodelling complex; muscle cell-specific Brahma complex; muscle cell-specific SWI/SNF complex; muscle cell-specific SWItch/Sucrose Non-Fermentable complex; muscle cell-specific BAF complex; muscle cell-specific BRG1-associated factors complex; muscle cell-specific BRM-associated factors complex; muscle cell-specific mSWI/SNF complex

An ATP-dependent chromatin remodeling complex which is recruited to promoters and enhancers of target genes in muscle cells and alters chromatin structure. The precise process is undefined but the complex appears to reduce the superhelicity of the promoter region DNA around nucleosomes and may produce short DNA loops that are detached from the the nucleosomes, enabling access to the promoter region for a range of transcription factors and the pre-initiation complex (PIC). The complex also plays a role in double-strand break and nucleotide excision repair mechanisms and in the decatenation of newly replicated sister chromatids, a requirement for proper chromosome segregation during mitosis. Also targeted to chromatin by phosphatidylinositol-4,5-bisphosphate which promotes the complex binding to actin filaments. The complex additionally interacts with a range of nuclear receptors and the vitamin D receptor (VDR, P11473) via SMARCD subunits. SWI/SNF complexes containing DPF3 are specific to muscle cells where they play an essential role in the development of heart and skeletal muscle cells. Also found in brown adipocytes where they regulate gene-expression of brown fat-selective genes. Acts as transcriptional repressor of neuronal genes in non-neuronal cells by interacting with the REST repressor complex and histone deacetylases (HDACs). In this variant of the complex transcriptional repression is probably driven by the presence of the ARID1A subunit. The SWI/SNF complexes have been reported as consisting of 8 to 14 subunits. It is likely that the two ATPases, SMARCA2/BRM (this complex) and SMARCA4/BRG1 (CPX-1222) do not co-occur in the same complex. SMARCD1 (BAF60A) and SMARCD2 (BAF60B) also may not co-occur. The following proteins may be associated with SWI/SNF (BAF) complex variants, with one or more from each family present in any given complex: DPF2/BAF45D (Q92785), BRD9 (Q9H8M2), SS18 (Q15532), BCL11A (Q9H165), BCL11B (Q9C0K0), BCL7A (Q4VC05), BCL7B (Q9BQE9), BCL7C (Q8WUZ0). Mutations in several subunits affect tissue and developmental processes such as nervous system and cardiac development and maintenance of pluripotency resulting in tumorigenesis or the development of intellectual disorders.

Properties: MW approximately 2 MDa. May contain 2 instances of each subunit as calculated total MW for all subunits is approximately 1 MDa. While the complex is recruited to chromatin by lineage-specific transcription factors it also binds directly to the DNA via several of its subunits, such as ARID1A, SMARCB1 and SMARCE1. SMARCE1 also has DNA binding-bending activity. DPF3 specifically binds acetylated histones 3 and 4: H3K14ac, H3K9ac, H4K5ac, h4K8ac, H4K12ac and H4K16ac.

Gene Ontology: ATPase-dependent chromatin remodeler activity (GO:0140658); regulation of G1/S transition of mitotic cell cycle (GO:2000045); positive regulation of double-strand break repair (GO:2000781); regulation of nucleotide-excision repair (GO:2000819); brahma complex (GO:0035060); chromatin remodeling (GO:0006338); double-stranded DNA binding (GO:0003690); ATPase activity (GO:0016887); chromatin (GO:0000785); regulation of mitotic metaphase/anaphase transition (GO:0030071); ATP binding (GO:0005524); DNA binding, bending (GO:0008301); phosphatidylinositol-4,5-bisphosphate binding (GO:0005546); positive regulation of cell differentiation (GO:0045597); regulation of transcription from RNA polymerase II promoter (GO:0006357); regulation of G0 to G1 transition (GO:0070316); positive regulation of myoblast differentiation (GO:0045663)

Components:
ARID1A (AT-rich interactive domain-containing protein 1A, UniProt O14497)
ACTL6A (Actin-like protein 6A, UniProt O96019)
SMARCA2 (SWI/SNF-related matrix-associated actin-dependent regulator of chromatin subfamily A member 2, UniProt P51531)
ACTB (Actin, cytoplasmic 1, UniProt P60709)
SMARCB1 (SWI/SNF-related matrix-associated actin-dependent regulator of chromatin subfamily B member 1, UniProt Q12824)
SMARCD3 (SWI/SNF-related matrix-associated actin-dependent regulator of chromatin subfamily D member 3, UniProt Q6STE5)
SMARCC2 (SWI/SNF complex subunit SMARCC2, UniProt Q8TAQ2)
DPF3 (Zinc finger protein DPF3, UniProt Q92784)
SMARCC1 (SWI/SNF complex subunit SMARCC1, UniProt Q92922)
SMARCD2 (SWI/SNF-related matrix-associated actin-dependent regulator of chromatin subfamily D member 2, UniProt Q92925)
SMARCE1 (SWI/SNF-related matrix-associated actin-dependent regulator of chromatin subfamily E member 1, UniProt Q969G3)
SMARCD1 (SWI/SNF-related matrix-associated actin-dependent regulator of chromatin subfamily D member 1, UniProt Q96GM5)

Disease: Coffin-Siris syndrome (CSS) [MONDO:0015452]: a rare congenital multi-systemic genetic disorder characterized by aplasia or hypoplasia of the distal phalanx or nail of the fifth digit, developmental delay, intellectual disability, coarse facial features, and other variable clinical manifestations.; Intellectual disability-sparse hair-brachydactyly syndrome [MONDO:0011053]: a very rare condition of unknown etiology consisting of short stature, hypotrichosis, brachydactyly with cone-shaped epiphyses, epilepsy and severe mental delay. After the initial delineation of this syndrome by Nicolaides and Baraitser in 1993, only five more patients were published in the literature up to now.; Cancer [MONDO:0004992]: a variety of mutations in several subunits can cause a wide range of cancers. Mutations in the BGM homologue BRG1 (P51532) are particularly linked to tumorigenesis.
EC: 3.6.4
PDB structures: 5gjk
Evidence: biological system reconstruction evidence based on inference from background scientific knowledge used in manual assertion (ECO:0005547)
References: PMID 11790558, PMID 18809673, PMID 23644491, PMID 11073988, PMID 9843504, PMID 28408647, PMID 10884406, PMID 9845365, PMID 12620226